Category: Target cell membrane
Organism: Homo sapiens
Source: UniProt location, location

Members (7):
C5, C6, C7, C8A, C8B, C8G, C9